Abcc1 mouse PMID:12516967
GO-CAM causal activity model. Organism: Mus musculus.
Gene products: Abcc1

Activities:
1. activity of Abcc1 [PMID 12516967]
   is causally upstream of or within leukotriene transport [PMID 12516967]

2. activity of Abcc1 [PMID 12516967]
   is causally upstream of or within response to xenobiotic stimulus [PMID 12516967]